MNXR172933: arachidonate 12-lipoxygenase

Reaction: 5,6-Epoxy-12-hydroxyeicosatrienoic acid = 5,6-epoxy-(8Z,11Z,14Z)-eicosatrienoate + O2 + H2O
Not balanced or not checked.
EC numbers: 1.13.11.31 (arachidonate 12-lipoxygenase)

The same reaction in each source database:
- SABIO-RK 15161: H2O + O2 + 5,6-EET = 5,6-Epoxy-12-hydroxyeicosatrienoic acid
